A biochemical reaction

## Equation
Geranylgeranyl diphosphate <=> ent-Copalyl diphosphate

## Compounds
  Geranylgeranyl diphosphate (C00353, C20H36O7P2)
  ent-Copalyl diphosphate (C06089, C20H36O7P2)

## Substrate-product pairs
  Geranylgeranyl diphosphate / ent-Copalyl diphosphate (RC00642)

## Pathways
  Diterpenoid biosynthesis (map00904)
  Metabolic pathways (map01100)
  Biosynthesis of secondary metabolites (map01110)

## Modules
  Gibberellin A12 biosynthesis, plants, GAPP => GA12 (M00927)
  Gibberellin A1 biosynthesis, GGPP => GA1 (M00929)

This reaction is ent-copalyl-diphosphate lyase.
KEGG reaction R02068

## Enzymes
  ent-copalyl diphosphate synthase (EC 5.5.1.13)

## Orthologs
  ent-copalyl diphosphate synthase (K04120): Arabidopsis GA1
  ent-copalyl diphosphate/ent-kaurene synthase (CPS-KS, K20657)
  ent-copalyl diphosphate/ent-kaurene/ent-beyerene synthase (CPS-KS, K27636)

## Comment
  subsequently R05092

## Cross-references
  RHEA: 14844
